Regulator: pelitinib
Type: chemical
Organism: Homo sapiens
Identifier: CHEBI:38927

Targets:
pelitinib (chemical) down-regulates EGFR by chemical inhibition. Other